# RFX2
Organism: Homo sapiens
Identifier: P48378
Protein name: DNA-binding protein RFX2

Regulation collected from pathway and interaction resources:
- AR (Androgen receptor) regulates transcription of RFX2 [HTRIdb; PMID 20610535]
- EGR1 (Early growth response protein 1) regulates transcription of RFX2 [ENCODE-proximal, PAZAR, ReMap, DoRothEA confidence B; PMID 20690147]
- FOXP3 (Forkhead box protein P3) regulates transcription of RFX2 [HTRIdb; PMID 20554955]
- Binding partners, no direction known: FOXJ1 [HINT, HuRI, IntAct; PMID 33961781, 32296183]; MDFI [HPRD, SPIKE; PMID 16189514, 16713569]; RFX4 [HPRD, SPIKE; PMID 11682486, 16189514]; RFX6 [HPRD, HuRI, IntAct, SPIKE; PMID 16189514, 32296183]

Intercellular roles and location: intracellular